Organism: Shewanella pealeana (strain ATCC 700345 / ANG-SQ1)

Member: Anhydro-N-acetylmuramic acid kinase, gene anmK (Spea_0993), UniProt A8H183, EC 2.7.1.170
  1,6-anhydro-N-acetyl-beta-muramate + ATP + H2O = N-acetyl-D-muramate 6-phosphate + ADP + H(+) [RHEA:24952]
  Evidence for the pathway: by sequence model

Pathway: 1,6-anhydro-N-acetylmuramate degradation (amino-sugar metabolism) in Shewanella pealeana (strain ATCC 700345 / ANG-SQ1).
